KCNH8 (Homo sapiens): relations recorded in Comparative Toxicogenomics Database
Gene-to-gene relations here were derived automatically, often by joining two papers through a shared chemical. They need not mean that one gene acts on the other.

KCNH8 is affected by 17beta-estradiol [PMID 31614463]; CGP 52608 [PMID 28238834]; Diallyl sulfide [PMID 36758788]; N(alpha)-methyl-L-tryptophan [PMID 31054353]; N-Nitrosopyrrolidine [PMID 32234424]; O-methyleugenol [PMID 32234424]; aflatoxin B1 [PMID 27153756, 30157460]; arsenite(3-) [PMID 23974009]; benzo[a]pyrene [PMID 27901495]; benzo[e]pyrene [PMID 30157460]; bisphenol A [PMID 31601247]; bisphenol F [PMID 31601247]; lead(0) [PMID 19921347]; methapyrilene [PMID 30157460]; nickel atom [PMID 24768652]; paracetamol [PMID 29067470]; trichostatin A [PMID 24935251]; valproic acid [PMID 25979313].
KCNH8 is in a complex with RORA.